One subsystem of iCstr1054FB23 (BioModels MODEL2304270001), a genome-scale metabolic model of Corynebacterium striatum: 1 reaction and 2 genes.

1. Acetyl-CoA carboxylase, EC 6.4.1.2
   Acetyl-CoA + ATP + Bicarbonate → ADP + H+ + Malonyl CoA + Phosphate  (default)
   Genes: I6I11_12325 or I6I11_12590

Genes: I6I11_12325, I6I11_12590

Subsystem: Aflatoxin biosynthesis